Organism: Schizosaccharomyces pombe
Source: Gene Ontology annotations (PomBase)

Targets (1):
- gad8 (SPCC24B10.07), serine/threonine protein kinase (AGC family) Gad8: target of protein serine/threonine kinase activity, mutant phenotype, PMID 12805221; target of protein serine/threonine kinase activity, direct assay, PMID 24247430; target of protein serine/threonine kinase activity, direct assay, during or as part of cellular response to glucose stimulus, PMID 24928510; target of protein serine/threonine kinase activity, mutant phenotype, PMID 28264193

Protein: tor1
Regulator gene: SPBC30D10.10c, TORC2 serine/threonine protein kinase Tor1
